dihydroxyacetone phosphate (Saccharomyces cerevisiae): relations recorded in KEGG
The pairs below are inferred automatically from reactions and complexes. Any citations are for those, not for the pair itself.

dihydroxyacetone phosphate is produced from FAD [PMID 7821823, 8163052, 8687421]; sn-glycerol 3-phosphate [PMID 7821823, 8163052, 8687421].
dihydroxyacetone phosphate is used to produce 1-acylglycerone 3-phosphate; FAD; coenzyme A; sn-glycerol 3-phosphate [PMID 16460752, 19666841].
dihydroxyacetone phosphate reacts with acyl-CoA.